Metabolic engineering of the glycolysis pathway in E
Metabolic engineering for the production of isoprene and isopentenol by Escherichia coli. Meijie Li, et al. Appl Microbiol Biotechnol. 2018;102(18):7725-7738. PMC6132537, F4

Metabolic engineering of the glycolysis pathway in E. coli for precursor support of the MEP and MVA pathways. pgi, phosphoglucose isomerase; pgl, 6-phosphogluconolactonase; adhE, aldehyde-alcohol dehydrogenase; dld, d-lactate dehydrogenase; eda, KDGP-aldolase; edd, 6-phosphogluconate dehydrase; ackA, acetate kinase; pkl, phosphoketolase; pta, phosphotransacetylase; pps, phosphoenolpyruvate (PEP) synthase; ppc, PEP carboxylase; pck, PEP carboxykinase; atoA, acetoacetyl-CoA transferase; pyk, pyruvate kinases; aceE, pyruvate dehydrogenase; ldhA, lactate dehydrogenase; poxB, pyruvate oxidase; pta, phosphate acetyltransferase; atoD, acetoacetyl-CoA transferase
